Pathway figure: Endosperm-targeted genetic engineering of carotenoid biosynthesis in maize kernels
Paper: Combined transcript, proteome, and metabolite analysis of transgenic maize seeds engineered for enhanced carotenoid synthesis reveals pleotropic effects in core metabolism. Mathilde Decourcelle, et al. J Exp Bot. 2015 Jun;66(11):3141-3150. PMC4449536, Fig. 1

Caption: Endosperm-targeted genetic engineering of carotenoid biosynthesis in maize kernels. The specific carotenoid pathway is boxed, grey arrows indicate the transformation steps.
